One subsystem of iKS1317 (BioModels BIOMD0000001087), a genome-scale metabolic model of an unnamed organism: 38 reactions and 48 genes.
The model assigns no subsystems; reactions are grouped by the KEGG pathway of their KEGG reaction, so a group may be only a fragment of its pathway.

reaction | equation | compartment | EC | gene rule | PMID
adenosylmethionine decarboxylase | S-Adenosyl-L-methionine + H+ => S-Adenosylmethioninamine + CO2 | cytoplasm | 4.1.1.50 | - | -
spermidine synthase | S-Adenosylmethioninamine + Putrescine => 5-Methylthioadenosine + H+ + Spermidine | cytoplasm | 2.5.1.16 | SCH10.33c [SCO3655] or SCC24.26c [SCO2455] | -
spermine synthase | S-Adenosylmethioninamine + Spermidine => 5-Methylthioadenosine + H+ + Spermine | cytoplasm | 2.5.1.16 | SCH10.33c [SCO3655] or SCC24.26c [SCO2455] | -
agmatine deiminase | Agmatine + H2O => N-Carbamoylputrescine + Ammonium | cytoplasm | 3.5.3.12 | SC1C2.08 [SCO5527] | -
N-carbamoylputrescine amidase | N-Carbamoylputrescine + H2O + 2 H+ => CO2 + Ammonium + Putrescine | cytoplasm | 3.5.1.53 | SC1A6.03 [SCO6414] | -
Putrescine Transaminase | 2-Oxoglutarate + Putrescine => 4-Aminobutanal + L-Glutamate | cytoplasm | 2.6.1.82 | 2SCG18.31c [SCO1284] | -
Aminobutyraldehyde dehydrogenase | 4-Aminobutanal + H2O + NAD+ => 4-Aminobutanoate + 2 H+ + NADH | cytoplasm | 1.2.1.3 | SCI30A.27c [SCO1706] or SCE9.27c [SCO3420] or SCK13.05c [SCO4913] or SC5H4.03 [SCO5679] | -
N-acetylglutamate synthase | Acetyl-CoA + L-Glutamate => N-Acetyl-L-glutamate + CoA + H+ | cytoplasm | 2.3.1.1 | argJ [SCO1579] or SCE94.27c [SCO3376] | -
acetylglutamate kinase | N-Acetyl-L-glutamate + ATP => N-Acetyl-L-glutamyl 5-phosphate + ADP | cytoplasm | 2.7.2.8 | SCO1578 | -
N-acetyl-g-glutamyl-phosphate reductase | N-Acetyl-L-glutamate 5-semialdehyde + NADP+ + Phosphate <=> N-Acetyl-L-glutamyl 5-phosphate + H+ + NADPH | cytoplasm | 1.2.1.38 | argC [SCO1580] | -
ornithine transacetylase | N2-Acetyl-L-ornithine + L-Glutamate <=> N-Acetyl-L-glutamate + Ornithine | cytoplasm | 2.3.1.35 | argJ [SCO1579] | -
ornithine carbamoyltransferase (irreversible) | Carbamoyl phosphate + Ornithine => L-Citrulline + H+ + Phosphate | cytoplasm | 2.1.3.3 | SCO5976 | -
argininosuccinate synthase | L-Aspartate + ATP + L-Citrulline => AMP + N(omega)-(L-Arginino)succinate + H+ + Diphosphate | cytoplasm | 6.3.4.5 | SCO7036 | -
argininosuccinate lyase | N(omega)-(L-Arginino)succinate <=> L-Arginine + Fumarate | cytoplasm | 4.3.2.1 | SCO1570 | -
Arginine Deiminase | L-Arginine + H2O => L-Citrulline + Ammonium | cytoplasm | 3.5.3.6 | SCO0613 or SCO5975 | -
Ornithine Decarboxylase | H+ + Ornithine => CO2 + Putrescine | cytoplasm | 4.1.1.17 | SC1C3.23 [SCO6035] | -
ornithine transaminase | 2-Oxoglutarate + Ornithine => L-Glutamate 5-semialdehyde + L-Glutamate | cytoplasm | 2.6.1.13 | SCO1223 or SCO6769 | -
L-glutamate 5-semialdehyde dehydratase (spontaneous) | L-Glutamate 5-semialdehyde => 1-Pyrroline-5-carboxylate + H2O + H+ | cytoplasm | - | none (spontaneous) | -
1-pyrroline-5-carboxylate dehydrogenase | 1-Pyrroline-5-carboxylate + 2 H2O + NAD+ => L-Glutamate + H+ + NADH | cytoplasm | 1.2.1.88 | SCO5520 | -
acetylornithine transaminase | N2-Acetyl-L-ornithine + 2-Oxoglutarate <=> N-Acetyl-L-glutamate 5-semialdehyde + L-Glutamate | cytoplasm | 2.6.1.11 | argD [SCO1577] | -
glutamate 5-kinase | ATP + L-Glutamate => ADP + L-Glutamate 5-phosphate | cytoplasm | 2.7.2.11 | proB [SCO2587] | -
glutamate-5-semialdehyde dehydrogenase | L-Glutamate 5-phosphate + H+ + NADPH => L-Glutamate 5-semialdehyde + NADP+ + Phosphate | cytoplasm | 1.2.1.41 | proA [SCO2585] | -
L-Glutamate 5-semialdehyde:NAD+ oxidoreductase | L-Glutamate 5-semialdehyde + H2O + NAD+ => L-Glutamate + 2 H+ + NADH | cytoplasm | 1.2.1.88 | SCO5520 | -
glutamate dehydrogenase (NAD, irreversible) | L-Glutamate + H2O + NAD+ => 2-Oxoglutarate + H+ + NADH + Ammonium | cytoplasm | 1.4.1.2 | SCO2999 | -
L-erythro-4-Hydroxyglutamate:2-oxoglutarate aminotransferase | 2-Oxoglutarate + L-erythro-4-Hydroxyglutamate => 4-Hydroxy-2-oxoglutarate + L-Glutamate | cytoplasm | 2.6.1.1 | SCO4645 or SCH10.36 [SCO3658] | -
2-dehydro-3-deoxy-phosphogluconate aldolase | 4-Hydroxy-2-oxoglutarate <=> Glyoxylate + Pyruvate | cytoplasm | 4.1.2.16 | SCM2.05c [SCO0852] or SCO2298 or SCE65.09c [SCO3473] or SCE65.31c [SCO3495] | -
glutamine synthetase | ATP + L-Glutamate + Ammonium => ADP + L-Glutamine + H+ + Phosphate | cytoplasm | 6.3.1.2 | SCO1613 or SCO2198 or SCO2210 or SCO2241 or SCO6962 | -
glutaminase | L-Glutamine + H2O => L-Glutamate + Ammonium | cytoplasm | 6.3.5.5 | SC4G1.15 [SCO7049] | -
glutamate dehydrogenase (NADP, irreversible) | 2-Oxoglutarate + H+ + NADPH + Ammonium => L-Glutamate + H2O + NADP+ | cytoplasm | 1.4.1.4, 1.4.1.13 | SCO4683 or SC3C9.12 [SCO1977] or gltD [SCO2025] or SCO2026 | -
pyrroline-5-carboxylate reductase | 1-Pyrroline-5-carboxylate + 2 H+ + NADPH => NADP+ + L-Proline | cytoplasm | 1.5.1.2 | SCO3337 | -
Proline dehydrogenase | FAD + L-Proline => 1-Pyrroline-5-carboxylate + FADH2 + H+ | cytoplasm | 1.5.99.8 | - | -
agmatinase | Agmatine + H2O => Putrescine + Urea | cytoplasm | 3.5.3.11 | SCO2770 | -
urease | H2O + 2 H+ + Urea => CO2 + 2 Ammonium | cytoplasm | 3.5.1.5 | (ureC [SCO1234] and ureB [SCO1235] and ureA [SCO1236]) or (ureAB [SCO5525] and ureC [SCO5526]) | -
L-hydroxyproline reductase (NADP) | L-1-Pyrroline-3-hydroxy-5-carboxylate + 2 H+ + NADPH => trans-4-Hydroxy-L-proline + NADP+ | cytoplasm | 1.5.1.2 | SCO3337 | -
L-1-pyrroline-3-hydroxy-5-carboxylate dehydrogenase | L-1-Pyrroline-3-hydroxy-5-carboxylate + 2 H2O + NAD+ => L-erythro-4-Hydroxyglutamate + H+ + NADH | cytoplasm | 1.2.1.88 | SCO5520 | -
L-1-Pyrroline-3-hydroxy-5-carboxylate spontaneous conversion to L-4-Hydroxyglutamate semialdehyde | L-1-Pyrroline-3-hydroxy-5-carboxylate + H2O + H+ <=> L-4-Hydroxyglutamate semialdehyde | cytoplasm | - | none (spontaneous) | -
L-4-hydroxyglutamate semialdehyde dehydrogenase | L-4-Hydroxyglutamate semialdehyde + H2O + NAD+ => L-erythro-4-Hydroxyglutamate + 2 H+ + NADH | cytoplasm | 1.2.1.88 | SCO5520 | -
1-pyrroline-5-carboxylate dehydrogenase | L-1-Pyrroline-3-hydroxy-5-carboxylate + 2 H2O + NADP+ => L-erythro-4-Hydroxyglutamate + H+ + NADPH | cytoplasm | 1.2.1.88 | SCO5520 | -

Genes: SCO5520, SCI30A.27c, SCE9.27c, SCK13.05c, SC5H4.03, SCO1578, argJ, SCE94.27c, argD, SC1C2.08, SCO2770, argC, SCO0613, SCO5975, SCO1570, SCO7036, SC1A6.03, SCM2.05c, SCO2298, SCE65.09c, SCE65.31c, SCO4645, SCH10.36, proA, proB, SCO3337, SCO5976, SC1C3.23, SCO1223, SCO6769, 2SCG18.31c, ureC, ureB, ureA, ureAB, SCO2999, SCO4683, SC3C9.12, gltD, SCO2026, SC4G1.15, SCO1613, SCO2198, SCO2210, SCO2241, SCO6962, SCH10.33c, SCC24.26c

Subsystem: Arginine and proline metabolism